# C8x-C8y:*-C1y:C8y+C8y-C8y+C8y
KEGG reaction class RC01587 (atom-type changes at the reaction centre, the different atoms and the matched atoms)

Substrate-product pairs:
Naringenin / 8-C-Glucosylnaringenin
Vitexin / Apigenin
Apigenin / Isovitexin
Daidzein / Puerarin

Reactions:
Apigenin <=> Vitexin (R06822)
Apigenin <=> Isovitexin (R06825)
Naringenin <=> 8-C-Glucosylnaringenin (R08129)
Puerarin <=> Daidzein + 1,5-Anhydro-D-erythro-hex-1-en-3-ulose (R13053)

Pathways:
Flavonoid biosynthesis (rn00941)
Flavone and flavonol biosynthesis (rn00944)
Degradation of flavonoids (rn00946)

Orthologs:
puerarin oxidase (K26172)
deglycosylation enzyme subunit DgpB (K26173)
deglycosylation enzyme subunit DgpC (K26174)
